chelerythrine biosynthesis

Organisms with evidence: Papaver somniferum, Thalictrum flavum subsp. glaucum, Eschscholzia californica, Coptis japonica, Argemone mexicana
Source: MetaCyc

Steps:
1. oxygen + (S)-reticuline => H+ + hydrogen peroxide + (S)-scoulerine (EC 1.21.3.3; RETICULINE-OXIDASE-RXN)
   enzyme: reticuline oxidase [Papaver somniferum], encoded by BBE1 (P93479); cofactors: FAD
   enzyme: (S)-reticuline oxidase [Thalictrum flavum], encoded by BBE (Q5C9L3); cofactors: FAD
   enzyme: (S)-reticuline oxidase, gene not recorded (protein berberine bridge enzyme); cofactors: FAD; inhibited by (S)-norreticuline, jatrorrhizine, (S)-scoulerine, diethyldithiocarbamate, o-phenanthroline, (S)-coreximine, EDTA, berberine
   enzyme: (S)-reticuline oxidase [Eschscholzia californica], encoded by BBE (P30986); cofactors: FAD
2. S-adenosyl-L-methionine + (S)-scoulerine => H+ + S-adenosyl-L-homocysteine + (S)-tetrahydrocolumbamine (EC 2.1.1.117; 2.1.1.117-RXN)
   enzyme: (S)-scoulerine 9-O-methyltransferase, gene not recorded; inhibited by S-adenosyl-L-homocysteine, Cu2+
   enzyme: S-adenosyl-L-methionine: (S)-scoulerine-9-O-methyltransferase, gene not recorded (protein scoulerine 9-O-methyltransferase); inhibited by berberine (uncompetitive), palmatine, Ca2+, Mn2+, Cu2+, p-chloromercuribenzoate
   enzyme: (S)-scoulerine 9-O-methyltransferase [Papaver somniferum], encoded by SOMT1 (I3V6A7)
   enzyme: (S)-scoulerine 9-O-methyltransferase [Eschscholzia californica], encoded by G3OMT (C3SBS3)
   enzyme: S-adenosyl-L-methionine: (S)-scoulerine-9-O-methyltransferase [Coptis japonica], encoded by SMT
   enzyme: S-adenosyl-L-methionine: (S)-scoulerine-9-O-methyltransferase [Papaver somniferum], encoded by SOMT1 (I3V6A7)
3. (S)-tetrahydrocolumbamine + oxygen + a reduced [NADPH-hemoprotein reductase] => (S)-canadine + 2 H2O + an oxidized [NADPH-hemoprotein reductase] (EC 1.14.19.68; 1.1.3.36-RXN)
   enzyme: (S)-canadine synthase [Argemone mexicana], encoded by CYP719A13 (B1NF19)
   enzyme: (S)-canadine synthase, gene not recorded; inhibited by (S)-scoulerine (competitive), columbamine
   enzyme: (S)-canadine synthase [Papaver somniferum], encoded by CYP719A21 (I3PLQ9)
   enzyme: (S)-canadine synthase [Coptis japonica], encoded by CYP719A1
4. S-adenosyl-L-methionine + (S)-canadine => (S)-N-methylcanadine + S-adenosyl-L-homocysteine (EC 2.1.1.122; RXN-13806)
   enzyme: (S)-canadine N-methyltransferase, gene not recorded
   enzyme: (S)-canadine N-methyltransferase [Papaver somniferum], encoded by TNMT; located in cytosol
5. (S)-N-methylcanadine + oxygen + a reduced [NADPH-hemoprotein reductase] => allocryptopine + H2O + an oxidized [NADPH-hemoprotein reductase] + H+ (EC 1.14.14.97; 1.14.13.37-RXN)
   enzyme: (S)-N-methylcanadine 14-hydroxylase [Papaver somniferum], encoded by CYP82N4 (L7X3S1)
   enzyme: (S)-N-methylcanadine 14-monooxygenase, gene not recorded (protein (S)-cis-N-methylstylopine 14-hydroxylase/(S)-N-methylcanadine 14-monooxygenase); inhibited by ancymidol, ketoconazole, metyrapone, prochloraz, cytochrome c
6. allocryptopine + a reduced [NADPH-hemoprotein reductase] + oxygen => 6-hydroxy-allocryptopine + an oxidized [NADPH-hemoprotein reductase] + H2O (EC 1.14.14.-; RXN-13828)
   enzyme: allocryptopine 6-hydroxylase [Eschscholzia californica], encoded by CYP82N2v2 (F2Z9C1)
7. 6-hydroxy-allocryptopine => dihydrochelerythrine + 2 H2O (RXN-15541; spontaneous)
8. chelerythrine + NAD(P)H => dihydrochelerythrine + NAD(P)+ (EC 1.3.1.107; RXN-15543)
   enzyme: chelerythrine reductase [Eschscholzia californica], encoded by SARED1 (D5JWB3); located in cytosol
   follows step 9
9. dihydrochelerythrine + oxygen + H+ => chelerythrine + hydrogen peroxide (EC 1.5.3.12; RXN-15542)
   enzyme: dihydrobenzophenanthridine oxidase, gene not recorded; inhibited by diethyldithiocarbamate, 2-mercaptoethanol
   follows step 7

Genes (12): BBE1, BBE, SOMT1, G3OMT, SMT, CYP719A13, CYP719A21, CYP719A1, TNMT, CYP82N4, CYP82N2v2, SARED1

Identifier: PWY-7507
Pathway class: Isoquinoline and Benzylisoquinoline Alkaloid Biosynthesis
Expected taxonomic range: Ranunculales
Expected taxonomic range: Ranunculales
